AT1G05020, clathrin coat assembly protein AP180 (Arabidopsis thaliana)

Lipid-related gene in the LIPID MAPS Proteome Database (LMP010049). Gene ID 839343. UniProt Q9ZVN6.

Synonyms: T7A14.11; T7A14_11
Alternate names: clathrin coat assembly protein AP180
Function: Adaptins are components of the adapter complexes which link clathrin to receptors in coated vesicles. Clathrin-associated protein complexes are believed to interact with the cytoplasmic tails of membrane proteins, leading to their selection and concentration. Binding of AP180 to clathrin triskelia promotes their assembly into 70-90 nm coats cages. {ECO:0000269 PubMed:15054111}.
Similarity: Contains 1 ENTH (epsin N-terminal homology) domain. {ECO:0000255 PROSITE-ProRule:PRU00243}.
Subcellular Location: Membrane, clathrin-coated pit {ECO:0000250}. Golgi apparatus {ECO:0000250}. Cytoplasmic vesicle, clathrin- coated vesicle {ECO:0000250}. Note=Colocalized with clathrin in the Golgi area. {ECO:0000250}.
Subunit: Interacts with ALPHAC-AD and clathrin. {ECO:0000269 PubMed:15054111}.
GO function: 1-phosphatidylinositol binding (IEA)
GO process: clathrin coat assembly (IEA); endocytosis (IEA); protein transport (IEA)
GO component: Golgi apparatus (IEA); clathrin coat (IEA); coated pit (IEA); cytoplasmic vesicle (IEA)
Domains: AP180 N-terminal homology (ANTH) domain; ENTH_VHS; Epsin-like_N; Phosphoinositide-binding clathrin adaptor, domain 2